Reaction: Orotidine 5'-phosphate <-> CO2 + UMP (SABIO-RK)

Escherichia coli: orotidine-5'-phosphate decarboxylase (EC 4.1.1.23), pyrF (P08244). Source: Structural basis for the catalytic mechanism of a proficient enzyme: orotidine 5'-monophosphate decarboxylase (PMID 10757968).
  Orotidine 5'-phosphate => CO2 + UMP; recombinant; pH 7; Km(Orotidine 5'-phosphate) 1e-06 M, Ki(UMP) 0.0005 M, kcat 28 s^-1
Rattus norvegicus: orotidine-5'-phosphate decarboxylase (EC 4.1.1.23).
  Orotidine 5'-phosphate => CO2 + UMP; rate law Biphasic inhibition; pH 7.4, 37 °C; Ki(1-Ribosylallopurinol 5'-phosphate) 3e-06 M, concentration(Orotidine 5'-phosphate) 5e-07 to 4.8e-05 M, Ki(1-Ribosylallopurinol 5'-phosphate) 1e-06 M
  Orotidine 5'-phosphate => CO2 + UMP; rate law Biphasic; pH 7.4, 37 °C; Km(Orotidine 5'-phosphate) 1e-06 ± 3e-07 M, concentration(Orotidine 5'-phosphate) 5e-07 to 4.8e-05 M, Km(Orotidine 5'-phosphate) 4e-06 ± 1e-06 M
Rattus norvegicus: orotidine-5'-phosphate decarboxylase (EC 4.1.1.23). Source: Kinetic properties and inhibition of orotidine 5'-phosphate decarboxylase. Effects of some allopurinol metabolites on the enzyme (PMID 4575196).
  Orotidine 5'-phosphate => UMP + CO2; tissue liver; inhibited by 7-Ribosyloxipurinol 5'-phosphate; rate law Biphasic inhibition; pH 7.4, 37 °C; Ki(7-Ribosyloxipurinol 5'-phosphate) 4e-08 M, Ki(7-Ribosyloxipurinol 5'-phosphate) 2e-07 M, concentration(Orotidine 5'-phosphate) 5e-07 to 4.8e-05 M
  Orotidine 5'-phosphate => UMP + CO2; tissue liver; inhibited by 1-Ribosyloxipurinol 5'-phosphate; rate law Biphasic inhibition; pH 7.4, 37 °C; Ki(1-Ribosyloxipurinol 5'-phosphate) 5e-10 M, Ki(1-Ribosyloxipurinol 5'-phosphate) 2e-09 M, concentration(Orotidine 5'-phosphate) 5e-07 to 4.8e-05 M
Saccharomyces cerevisiae: orotidine-5'-phosphate decarboxylase (EC 4.1.1.23).
  Orotidine 5'-phosphate => UMP + CO2; rate law Biphasic inhibition; pH 7.4, 37 °C; concentration(Orotidine 5'-phosphate) 5e-07 to 4.8e-05 M, Ki(XMP) 1e-05 M, Ki(XMP) 1e-06 M
  Orotidine 5'-phosphate => CO2 + UMP; rate law Biphasic inhibition; pH 7.4, 37 °C; Ki(1-Ribosylallopurinol 5'-phosphate) 3e-06 M, Ki(1-Ribosylallopurinol 5'-phosphate) 1e-06 M, concentration(Orotidine 5'-phosphate) 5e-07 to 4.8e-05 M
  Orotidine 5'-phosphate => UMP + CO2; rate law Biphasic inhibition; pH 7.4, 37 °C; concentration(Orotidine 5'-phosphate) 5e-07 to 4.8e-05 M, Ki(1-Ribosyloxipurinol 5'-phosphate) 2e-08 M, Ki(1-Ribosyloxipurinol 5'-phosphate) 3e-09 M
  Orotidine 5'-phosphate => CO2 + UMP; rate law Biphasic inhibition; pH 7.4, 37 °C; Ki(7-Ribosyloxipurinol 5'-phosphate) 7e-07 M, Ki(7-Ribosyloxipurinol 5'-phosphate) 6e-08 M, concentration(Orotidine 5'-phosphate) 5e-07 to 4.8e-05 M
Saccharomyces cerevisiae: orotidine-5'-phosphate decarboxylase (EC 4.1.1.23), URA3 (P03962). Source: Dissecting a charged network at the active site of orotidine-5'-phosphate decarboxylase (PMID 11278904).
  Orotidine 5'-phosphate => UMP + CO2; rate law Product inhibition; recombinant; pH 7.2, 25 °C; Km(Orotidine 5'-phosphate) 7e-07 M, Ki(UMP) 0.0002 M, kcat/Km(Orotidine 5'-phosphate) 6.3e+07 M^-1 s^-1, kcat 44 s^-1
  Orotidine 5'-phosphate => UMP + CO2
  Orotidine 5'-phosphate => UMP + CO2; inhibited by XMP; rate law Inhibition; recombinant; pH 7.2, 25 °C; Ki(XMP) 4.1e-07 M
  Orotidine 5'-phosphate => CO2 + UMP; inhibited by 6-Azauridine 5'-phosphate; rate law Inhibition; recombinant; pH 7.2, 25 °C; Ki(6-Azauridine 5'-phosphate) 3.6e-08 M
  Orotidine 5'-phosphate => UMP + CO2; inhibited by XMP
  Orotidine 5'-phosphate => CO2 + UMP; inhibited by 6-Azauridine 5'-phosphate
  Orotidine 5'-phosphate => CO2 + UMP; inhibited by XMP
  Orotidine 5'-phosphate => UMP + CO2; inhibited by 6-Azauridine 5'-phosphate
  Orotidine 5'-phosphate => CO2 + UMP
  Orotidine 5'-phosphate => CO2 + UMP; inhibited by 6-Hydroxyuridine-5'-phosphate
Saccharomyces cerevisiae: orotidine-5'-phosphate decarboxylase (EC 4.1.1.23), URA3 (P03962). Source: Kinetic properties and inhibition of orotidine 5'-phosphate decarboxylase. Effects of some allopurinol metabolites on the enzyme (PMID 4575196).
  Orotidine 5'-phosphate => UMP + CO2; inhibited by 3-Ribosylxanthine 5'-phosphate; rate law Biphasic inhibition; pH 7.4, 37 °C; Ki(3-Ribosylxanthine 5'-phosphate) 3e-07 M, Ki(3-Ribosylxanthine 5'-phosphate) 1e-06 M, concentration(Orotidine 5'-phosphate) 5e-07 to 4.8e-05 M
  Orotidine 5'-phosphate => UMP + CO2; rate law Biphasic; pH 7.4, 37 °C; concentration(Orotidine 5'-phosphate) 5e-07 to 4.8e-05 M, Km(Orotidine 5'-phosphate) 4.5e-07 ± 1.4e-07 M, Km(Orotidine 5'-phosphate) 2.4e-06 ± 7e-07 M